A compound (part 3 of 4)

Reactions
  (1S,2S,4S)-Dihydrocarveol + NAD+ <=> (1S,4S)-Dihydrocarvone + this compound + H+ (R06383, EC 1.1.1.296)
  (1S,2R,4R)-Neoiso-dihydrocarveol + NAD+ <=> (1S,4R)-Iso-dihydrocarvone + this compound + H+ (R06384, EC 1.1.1.296)
  (1S,2R,4S)-Neo-dihydrocarveol + NAD+ <=> (1S,4S)-Dihydrocarvone + this compound + H+ (R06385, EC 1.1.1.296)
  (R)-Limonene + this compound + Oxygen + H+ <=> Limonene-1,2-epoxide + NAD+ + H2O (R06398, EC 1.14.13.107)
  Limonene-1,2-diol + NAD+ <=> (1S,4R)-1-Hydroxy-2-oxolimonene + this compound + H+ (R06399, EC 1.1.1.297)
  alpha-Pinene + this compound + H+ + Oxygen <=> alpha-Pinene-oxide + NAD+ + H2O (R06406, EC 1.14.13.-)
  (Z)-2-Methyl-5-isopropylhexa-2,5-dienal + NAD+ + H2O <=> cis-2-Methyl-5-isopropylhexa-2,5-dienoic acid + this compound + H+ (R06407, EC 1.2.1.-)
  trans-2-Methyl-5-isopropylhexa-2,5-dienal + NAD+ + H2O <=> trans-2-Methyl-5-isopropylhexa-2,5-dienoic acid + this compound + H+ (R06408, EC 1.2.1.-)
  3-Hydroxy-2,6-dimethyl-5-methylene-heptanoyl-CoA + NAD+ <=> 2,6-Dimethyl-5-methylene-3-oxo-heptanoyl-CoA + this compound + H+ (R06413, EC 1.1.-.-)
  dTDP-6-deoxy-D-allose + NAD+ <=> dTDP-4-oxo-6-deoxy-D-allose + this compound + H+ (R06438, EC 1.1.1.364)
  UDP-glucose + NAD+ <=> UDP-3-ketoglucose + this compound + H+ (R06594, EC 1.1.1.-)
  cis-1,2-Cyclohexanediol + NAD+ <=> 2-Hydroxycyclohexan-1-one + this compound (R06621, EC 1.1.1.174)
  Phenylpropanoate + Oxygen + this compound + H+ <=> cis-3-(Carboxy-ethyl)-3,5-cyclo-hexadiene-1,2-diol + NAD+ (R06782, EC 1.14.12.19)
  trans-Cinnamate + Oxygen + this compound + H+ <=> cis-3-(3-Carboxyethenyl)-3,5-cyclohexadiene-1,2-diol + NAD+ (R06783, EC 1.14.12.19)
  cis-3-(Carboxy-ethyl)-3,5-cyclo-hexadiene-1,2-diol + NAD+ <=> 3-(2,3-Dihydroxyphenyl)propanoate + this compound + H+ (R06784, EC 1.3.1.87)
  cis-3-(3-Carboxyethenyl)-3,5-cyclohexadiene-1,2-diol + NAD+ <=> trans-2,3-Dihydroxycinnamate + this compound + H+ (R06785, EC 1.3.1.87)
  3-(3-Hydroxyphenyl)propanoic acid + Oxygen + this compound + H+ <=> 3-(2,3-Dihydroxyphenyl)propanoate + H2O + NAD+ (R06786, EC 1.14.13.127)
  trans-3-Hydroxycinnamate + Oxygen + this compound + H+ <=> trans-2,3-Dihydroxycinnamate + H2O + NAD+ (R06787, EC 1.14.13.127)
  1,2,4-Trichlorobenzene + this compound + H+ + Oxygen <=> 3,4,6-Trichloro-cis-1,2-dihydroxycyclohexa-3,5-diene + NAD+ (R06831, EC 1.14.12.26)
  3,4,6-Trichloro-cis-1,2-dihydroxycyclohexa-3,5-diene + NAD+ <=> 3,4,6-Trichlorocatechol + this compound + H+ (R06832, EC 1.3.1.119)
  Shikimate + NAD+ <=> 3-Dehydroshikimate + this compound + H+ (R06847, EC 1.1.1.24, 1.1.1.282)
  2,5-Dichloro-4-oxohex-2-enedioate + 2 this compound + 2 H+ <=> 2-Chloro-3-oxoadipate + Hydrochloric acid + 2 NAD+ (R06848, EC 1.3.1.32)
  Chlorobenzene + Oxygen + this compound + H+ <=> 3-Chloro-cis-1,2-dihydroxycyclohexa-3,5-diene + NAD+ (R06856, EC 1.14.12.26)
  3-Chloro-cis-1,2-dihydroxycyclohexa-3,5-diene + NAD+ <=> 3-Chlorocatechol + this compound + H+ (R06857, EC 1.3.1.119)
  Bisphenol A + this compound + H+ + Oxygen <=> 1,2-Bis(4-hydroxyphenyl)-2-propanol + NAD+ + H2O (R06883, EC 1.14.-.-)
  Bisphenol A + this compound + H+ + Oxygen <=> 2,2-Bis(4-hydroxyphenyl)-1-propanol + NAD+ + H2O (R06884, EC 1.14.13.-)
  2,2-Bis(4-hydroxyphenyl)-1-propanol + this compound + H+ + Oxygen <=> 2,3-Bis(4-hydroxyphenyl)-1,2-propanediol + NAD+ + H2O (R06888, EC 1.14.-.-)
  1-(4'-Hydroxyphenyl)ethanol + NAD+ <=> 4'-Hydroxyacetophenone + this compound + H+ (R06891, EC 1.1.1.-)
  UDP-N-acetyl-D-galactosamine + 2 NAD+ + H2O <=> UDP-N-acetyl-D-galactosaminuronic acid + 2 this compound + 2 H+ (R06894, EC 1.1.1.-)
  1-Methylnaphthalene + Oxygen + this compound + H+ <=> cis-1,2-Dihydroxy-1,2-dihydro-8-methylnaphthalene + NAD+ (R06909, EC 1.14.12.12)
  cis-1,2-Dihydroxy-1,2-dihydro-8-methylnaphthalene + NAD+ <=> 1,2-Dihydroxy-8-methylnaphthalene + this compound + H+ (R06910, EC 1.3.1.29)
  3-Methylsalicylaldehyde + NAD+ + H2O <=> 3-Methylsalicylate + this compound + H+ (R06914, EC 1.2.1.-)
  3-Methylsalicylate + Oxygen + this compound + H+ <=> 2,3-Dihydroxytoluene + NAD+ + CO2 + H2O (R06915, EC 1.14.13.1)
  1-Methylnaphthalene + Oxygen + this compound + H+ <=> 1-Hydroxymethylnaphthalene + NAD+ + H2O (R06916, EC 1.14.13.-)
  1-Hydroxymethylnaphthalene + NAD+ <=> 1-Naphthaldehyde + this compound + H+ (R06917, EC 1.1.1.1)
  1-Naphthaldehyde + NAD+ + H2O <=> 1-Naphthoic acid + this compound + H+ (R06918, EC 1.2.1.-)
  1-Naphthoic acid + Oxygen + this compound + H+ <=> cis-1,2-Dihydroxy-1,2-dihydro-8-carboxynaphthalene + NAD+ (R06919, EC 1.14.12.-)
  2-Methylnaphthalene + Oxygen + this compound + H+ <=> (2-Naphthyl)methanol + NAD+ + H2O (R06926, EC 1.14.13.-)
  (2-Naphthyl)methanol + NAD+ <=> 2-Naphthaldehyde + this compound + H+ (R06927, EC 1.1.1.1)
  2-Naphthaldehyde + NAD+ + H2O <=> 2-Naphthoic acid + this compound + H+ (R06928, EC 1.2.1.-)
  (2-Naphthyl)methanol + Oxygen + this compound + H+ <=> cis-1,2-Dihydroxy-1,2-dihydro-7-hydroxymethylnaphthalene + NAD+ (R06930, EC 1.14.12.12)
  cis-1,2-Dihydroxy-1,2-dihydro-7-hydroxymethylnaphthalene + NAD+ <=> 1,2-Dihydroxy-7-hydroxymethylnaphthalene + this compound + H+ (R06931, EC 1.3.1.29)
  4-Hydroxymethylsalicylaldehyde + NAD+ + H2O <=> 4-Hydroxymethylsalicylate + this compound + H+ (R06935, EC 1.2.1.-)
  4-Hydroxymethylsalicylate + Oxygen + this compound + H+ <=> 4-Hydroxymethylcatechol + NAD+ + H2O + CO2 (R06936, EC 1.14.13.1)
  2-Methylnaphthalene + Oxygen + this compound + H+ <=> cis-1,2-Dihydroxy-1,2-dihydro-7-methylnaphthalene + NAD+ (R06937, EC 1.14.12.12)
  4-Methylsalicylate + Oxygen + this compound + H+ <=> 4-Methylcatechol + NAD+ + H2O + CO2 (R06939, EC 1.14.13.1)
  (3S)-3-Hydroxyadipyl-CoA + NAD+ <=> 3-Oxoadipyl-CoA + this compound + H+ (R06941, EC 1.1.1.157, 1.1.1.35)
  Cyclohexane + Oxygen + this compound + H+ <=> Cyclohexanol + NAD+ + H2O (R06945, EC 1.14.15.3, 1.14.13.-)
  Xanthoxin + NAD+ <=> Abscisic aldehyde + this compound + H+ (R06954, EC 1.1.1.288)
  Sulfoacetaldehyde + NAD+ + H2O <=> Sulfoacetate + this compound + H+ (R06980, EC 1.2.1.73)
  S-(Hydroxymethyl)glutathione + NAD+ <=> S-Formylglutathione + this compound + H+ (R06983, EC 1.1.1.284)
  13(S)-HODE + NAD+ <=> 13-OxoODE + this compound + H+ (R07058, EC 1.1.1.-)
  Chloral hydrate + NAD+ <=> Trichloroacetate + this compound + H+ (R07104, EC 1.2.1.5)
  Chloral hydrate + this compound + H+ <=> Trichloroethanol + NAD+ + H2O (R07105, EC 1.1.1.1)
  Sorbitol 6-phosphate + NAD+ <=> D-Fructose 6-phosphate + this compound + H+ (R07133, EC 1.1.1.140)
  D-Arabitol + NAD+ <=> D-Ribulose + this compound + H+ (R07134, EC 1.1.1.250)
  Mannitol + NAD+ <=> D-Mannose + this compound + H+ (R07135, EC 1.1.1.255)
  (2R)-3-Sulfolactate + NAD+ <=> 3-Sulfopyruvate + this compound + H+ (R07136, EC 1.1.1.337, 1.1.1.37)
  2'-Deoxymugineic acid + NAD+ <=> 3''-Deamino-3''-oxonicotianamine + this compound + H+ (R07141, EC 1.1.1.285)
  L-Iditol + NAD+ <=> L-Sorbose + this compound + H+ (R07145, EC 1.1.1.14)
  cis-4-Hydroxy-L-proline + NAD+ <=> 4-Oxoproline + this compound + H+ (R07146, EC 1.1.1.104)
  D-threo-Aldose + NAD+ <=> D-threo-Aldono-1,5-lactone + this compound + H+ (R07148, EC 1.1.1.122)
  Fluoroacetaldehyde + NAD+ + H2O <=> Fluoroacetate + this compound + H+ (R07156, EC 1.2.1.69)
  L-Aspartate + H2O + NAD+ <=> Oxaloacetate + Ammonia + this compound + H+ (R07164, EC 1.4.1.21)
  5-Methyltetrahydrofolate + NAD+ <=> 5,10-Methylenetetrahydrofolate + this compound + H+ (R07168, EC 1.5.1.20, 1.5.1.54)
  this compound + H+ + Oxygen <=> NAD+ + Hydrogen peroxide (R07171, EC 1.6.3.1, 1.6.3.3)
  Benzoate + this compound + H+ + Oxygen <=> 1,6-Dihydroxycyclohexa-2,4-diene-1-carboxylate + NAD+ (R07188, EC 1.14.12.10)
  Propylene + this compound + H+ + Oxygen <=> 1,2-Epoxypropane + NAD+ + H2O (R07194, EC 1.14.13.69)
  Alcohol + NAD+ <=> Aldehyde + this compound + H+ (R07326, EC 1.1.1.71)
  (-)-Usnic acid + this compound + H+ <=> (6R)-2-Acetyl-6-(3-acetyl-2,4,6-trihydroxy-5-methylphenyl)-3-hydroxy-6-methyl-2,4-cyclohexadien-1-one + NAD+ (R07345, EC 1.1.1.199)
  n-Alkanal + NAD+ <=> Alk-2-enal + this compound + H+ (R07349, EC 1.3.1.74)
  (2R,3R)-Flavan-3-ol + 2 NAD+ <=> Anthocyanidin with a 3-hydroxy group + 2 this compound + H+ (R07351, EC 1.3.1.77)
  Tetrahydropteridine + NAD+ <=> Dihydropteridine + this compound + H+ (R07354, EC 1.5.1.34)
  this compound + H+ + Quinone <=> NAD+ + Hydroquinone (R07358, EC 1.6.5.2, 1.6.5.9)
  L-Aspartate + NAD+ <=> Iminoaspartate + this compound + H+ (R07410, EC 1.4.1.21, 1.4.1.29)
  gamma-Glutamyl-gamma-aminobutyraldehyde + NAD+ + H2O <=> 4-(L-gamma-Glutamylamino)butanoate + this compound + H+ (R07417, EC 1.2.1.99, 1.2.1.-)
  Campest-4-en-3beta-ol + NAD+ <=> Campest-4-en-3-one + this compound + H+ (R07428)
  Sinapoyl aldehyde + NAD+ + H2O <=> Sinapate + this compound + H+ (R07441, EC 1.2.1.68)
  Spermidine + NAD+ <=> Dehydrospermidine + this compound + H+ (R07477, EC 2.5.1.46)
  N-(4-Aminobutylidene)-[eIF5A-precursor]-lysine + this compound + H+ <=> [eIF5A-precursor]-deoxyhypusine + NAD+ (R07478, EC 2.5.1.46)
  Enzyme N6-(dihydrolipoyl)lysine + NAD+ <=> Enzyme N6-(lipoyl)lysine + this compound + H+ (R07618, EC 1.8.1.4)
  UDP-glucuronate + NAD+ <=> UDP-L-Ara4O + CO2 + this compound + H+ (R07658, EC 1.1.1.305)
  3-Cresol + Oxygen + this compound + H+ <=> 3-Hydroxybenzyl alcohol + NAD+ + H2O (R07665, EC 1.14.13.-)
  3-Hydroxybenzaldehyde + NAD+ + H2O <=> 3-Hydroxybenzoate + this compound + H+ (R07667, EC 1.2.1.28, 1.2.1.64)
  L-Galactose + NAD+ <=> L-Galactono-1,4-lactone + this compound + H+ (R07675, EC 1.1.1.122, 1.1.1.316)
  1,2-Dihydrophthalic acid + NAD+ <=> Phthalate + this compound + H+ (R07703, EC 1.3.1.19)
  Anthracene + Oxygen + this compound + H+ <=> Anthracene-cis-1,2-dihydrodiol + NAD+ (R07704, EC 1.14.12.12)
  Anthracene-cis-1,2-dihydrodiol + NAD+ <=> 1,2-Anthracenediol + this compound + H+ (R07705, EC 1.3.1.29)
  Nitrobenzene + Oxygen + this compound + H+ <=> Catechol + Nitrite + NAD+ (R07706, EC 1.14.12.23)
  Salicylate + this compound + Oxygen + H+ <=> 2,5-Dihydroxybenzoate + NAD+ + H2O (R07709, EC 1.14.13.172)
  (2E)-Octadecenoyl-[acp] + this compound + H+ <=> Octadecanoyl-[acyl-carrier protein] + NAD+ (R07765, EC 1.3.1.9, 1.3.1.-)
  2-Bromomaleylacetate + this compound + H+ <=> 2-Maleylacetate + NAD+ + Bromide (R07781, EC 1.3.1.32)
  Fluoren-9-one + Oxygen + H+ + this compound <=> 1-Hydro-1,1a-dihydroxy-9-fluorenone + NAD+ (R07799, EC 1.14.12.-)
  3-Hydroxy-OPC8-CoA + NAD+ <=> 3-Oxo-OPC8-CoA + this compound + H+ (R07890, EC 1.1.1.211, 1.1.1.35)
  3-Hydroxy-OPC6-CoA + NAD+ <=> 3-Oxo-OPC6-CoA + this compound + H+ (R07894, EC 1.1.1.211, 1.1.1.35)
  3-Hydroxy-OPC4-CoA + NAD+ <=> 3-Oxo-OPC4-CoA + this compound + H+ (R07898, EC 1.1.1.211, 1.1.1.35)
  (3R,6Z,9Z,12Z,15Z,18Z,21Z)-3-Hydroxytetracosahexaenoyl-CoA + NAD+ <=> (6Z,9Z,12Z,15Z,18Z,21Z)-3-Oxotetracosahexaenoyl-CoA + this compound + H+ (R07936, EC 1.1.1.-)
  (3R,6Z,9Z,12Z,15Z,18Z)-3-Hydroxytetracosapentaenoyl-CoA + NAD+ <=> (6Z,9Z,12Z,15Z,18Z)-3-Oxotetracosapentaenoyl-CoA + this compound + H+ (R07952, EC 1.1.1.-)
  Caffeine + this compound + H+ + Oxygen <=> 1,7-Dimethylxanthine + NAD+ + Formaldehyde + H2O (R07954, EC 1.14.13.179)
  Caffeine + this compound + H+ + Oxygen <=> Theobromine + NAD+ + Formaldehyde + H2O (R07955, EC 1.14.13.178)
  1,7-Dimethylxanthine + this compound + H+ + Oxygen <=> 7-Methylxanthine + NAD+ + Formaldehyde + H2O (R07957, EC 1.14.13.178)
  1,7-Dimethylxanthine + this compound + H+ + Oxygen <=> 1-Methylxanthine + NAD+ + Formaldehyde + H2O (R07959, EC 1.13.12.-)
  Theobromine + this compound + H+ + Oxygen <=> 7-Methylxanthine + NAD+ + Formaldehyde + H2O (R07961, EC 1.14.13.179)
  Theobromine + this compound + H+ + Oxygen <=> 3-Methylxanthine + NAD+ + Formaldehyde + H2O (R07963, EC 1.13.12.-)
  7-Methylxanthine + this compound + H+ + Oxygen <=> Xanthine + NAD+ + Formaldehyde + H2O (R07965, EC 1.14.13.128)
  3-Methylxanthine + this compound + H+ + Oxygen <=> Xanthine + NAD+ + Formaldehyde + H2O (R07967, EC 1.14.13.179)
  1-Methylxanthine + this compound + H+ + Oxygen <=> Xanthine + NAD+ + Formaldehyde + H2O (R07969, EC 1.14.13.178)
  Caffeine + this compound + H+ + Oxygen <=> Theophylline + NAD+ + Formaldehyde + H2O (R07971, EC 1.13.12.-)
  Theophylline + this compound + H+ + Oxygen <=> 3-Methylxanthine + NAD+ + Formaldehyde + H2O (R07973, EC 1.14.13.178)
  Theophylline + this compound + H+ + Oxygen <=> 1-Methylxanthine + NAD+ + Formaldehyde + H2O (R07975, EC 1.14.13.179)
  2-Formylglutarate + this compound + H+ <=> (S)-2-(Hydroxymethyl)glutarate + NAD+ (R07985, EC 1.1.1.291)
  Trinitrotoluene + 2 this compound + 2 H+ <=> 4-Hydroxylamino-2,6-dinitrotoluene + 2 NAD+ + H2O (R08017, EC 1.-.-.-)
  4-Hydroxylamino-2,6-dinitrotoluene + this compound + H+ <=> 4-Amino-2,6-dinitrotoluene + NAD+ + H2O (R08018, EC 1.7.1.-)
  Trinitrotoluene + 2 this compound + 2 H+ <=> 2-Hydroxylamino-4,6-dinitrotoluene + 2 NAD+ + H2O (R08042, EC 1.-.-.-)
  2-Hydroxylamino-4,6-dinitrotoluene + this compound + H+ <=> 2-Amino-4,6-dinitrotoluene + NAD+ + H2O (R08043, EC 1.7.1.-)
  2-Amino-4,6-dinitrotoluene + 3 this compound + 3 H+ <=> 2,6-Diamino-4-nitrotoluene + 3 NAD+ + 2 H2O (R08044, EC 1.7.1.-)
  2-Amino-4,6-dinitrotoluene + 3 this compound + 3 H+ <=> 2,4-Diamino-6-nitrotoluene + 3 NAD+ + 2 H2O (R08045, EC 1.7.1.-)
  4-Amino-2,6-dinitrotoluene + 3 this compound + 3 H+ <=> 2,4-Diamino-6-nitrotoluene + 3 NAD+ + 2 H2O (R08046, EC 1.7.1.-)
  4-Amino-2,6-dinitrotoluene + 2 this compound + 2 H+ <=> 4-Amino-2-hydroxylamino-6-nitrotoluene + 2 NAD+ + H2O (R08047, EC 1.7.1.-)
  Geranial + NAD+ + H2O <=> Geranic acid + this compound + H+ (R08086, EC 1.2.1.86)
  (R)-(+)-Citronellal + NAD+ + H2O <=> Citronellate + this compound + H+ (R08087, EC 1.2.1.-)
  3-Hydroxy-5-methylhex-4-enoyl-CoA + NAD+ <=> 5-Methyl-3-oxo-4-hexenoyl-CoA + this compound + H+ (R08094, EC 1.1.1.35)
  (S)-(-)-Citronellal + NAD+ + H2O <=> Citronellate + this compound + H+ (R08096, EC 1.2.1.-)
  2-Fluorobenzoate + this compound + H+ + Oxygen <=> 2-Fluorocyclohexadiene-cis,cis-1,2-diol-1-carboxylate + NAD+ (R08100, EC 1.14.12.10)
  2-Fluorobenzoate + this compound + H+ + Oxygen <=> 6-Fluorocyclohexadiene-cis,cis-1,2-diol-1-carboxylate + NAD+ (R08101, EC 1.14.12.10)
  Fluorobenzene + this compound + Oxygen + H+ <=> 4-Fluorocyclohexadiene-cis,cis-1,2-diol + NAD+ (R08103, EC 1.14.12.-)
  Fluorobenzene + this compound + H+ + Oxygen <=> 1-Fluorocyclohexadiene-cis,cis-1,2-diol + NAD+ (R08104, EC 1.14.12.-)
  4-Fluorocyclohexadiene-cis,cis-1,2-diol + NAD+ <=> 4-Fluorocatechol + this compound + H+ (R08105, EC 1.3.1.-)
  3-Fluorobenzoate + this compound + Oxygen + H+ <=> 3-Fluorocyclohexadiene-cis,cis-1,2-diol-1-carboxylate + NAD+ (R08108, EC 1.14.12.10)
  3-Fluorobenzoate + this compound + H+ + Oxygen <=> 5-Fluorocyclohexadiene-cis,cis-1,2-diol-1-carboxylate + NAD+ (R08109, EC 1.14.12.10)
  4-Fluorobenzoate + this compound + H+ + Oxygen <=> 4-Fluorocyclohexadiene-cis,cis-1,2-diol-1-carboxylate + NAD+ (R08110, EC 1.14.12.10)
  3-Fluorocyclohexadiene-cis,cis-1,2-diol-1-carboxylate + NAD+ <=> 3-Fluorocatechol + this compound + CO2 + H+ (R08111, EC 1.3.1.25)
  5-Fluorocyclohexadiene-cis,cis-1,2-diol-1-carboxylate + NAD+ <=> 4-Fluorocatechol + this compound + CO2 + H+ (R08112, EC 1.3.1.25)
  4-Fluorocyclohexadiene-cis,cis-1,2-diol-1-carboxylate + NAD+ <=> 4-Fluorocatechol + this compound + CO2 + H+ (R08113, EC 1.3.1.25)
  3-Dehydroecdysone + this compound + H+ <=> 3-Epiecdysone + NAD+ (R08140, EC 1.1.1.-)
  3-Dehydroecdysone + this compound + H+ <=> Ecdysone + NAD+ (R08141, EC 1.1.1.-)
  2-trans,6-trans-Farnesal + NAD+ + H2O <=> Farnesoic acid + this compound + H+ (R08146, EC 1.2.1.3)
  2-Hydroxyglutarate + NAD+ <=> 2-Oxoglutarate + this compound + H+ (R08198, EC 1.1.1.95)
  (-)-threo-Iso(homo)2-citrate + NAD+ <=> 2-Oxopimelate + CO2 + this compound + H+ (R08214, EC 1.1.1.-)
  (-)-threo-Iso(homo)3-citrate + NAD+ <=> 2-Oxosuberate + CO2 + this compound + H+ (R08215, EC 1.1.1.-)
  6-Thioinosine-5'-monophosphate + NAD+ + H2O <=> 6-Thioxanthine 5'-monophosphate + this compound + H+ (R08240, EC 1.1.1.205)
  Aldophosphamide + this compound + H+ <=> Alcophosphamide + NAD+ (R08281, EC 1.1.1.1)
  Aldophosphamide + NAD+ + H2O <=> Carboxyphosphamide + this compound + H+ (R08282, EC 1.2.1.5)
  2-Phenyl-1,3-propanediol monocarbamate + NAD+ <=> 3-Carbamoyl-2-phenylpropionaldehyde + this compound + H+ (R08306, EC 1.1.1.1)
  3-Carbamoyl-2-phenylpropionaldehyde + NAD+ + H2O <=> 3-Carbamoyl-2-phenylpropionic acid + this compound + H+ (R08307, EC 1.2.1.5)
  4-Hydroxy-5-phenyltetrahydro-1,3-oxazin-2-one + NAD+ <=> 5-Phenyl-1,3-oxazinane-2,4-dione + this compound + H+ (R08310, EC 1.1.1.1)
  9-cis-Retinol + NAD+ <=> 9-cis-Retinal + this compound + H+ (R08382, EC 1.1.1.315)
  9-cis-Retinal + NAD+ + H2O <=> 9-cis-Retinoic acid + this compound + H+ (R08385, EC 1.2.1.36)
  L-Glucitol + NAD+ <=> L-Fructose + this compound + H+ (R08536, EC 1.1.1.15)
  D-Galactose + NAD+ <=> D-Galactono-1,5-lactone + this compound + H+ (R08544, EC 1.1.1.121, 1.1.1.359)
  2-Oxoglutarate + CoA + NAD+ <=> Succinyl-CoA + CO2 + this compound + H+ (R08549, EC 1.2.1.105)
  [Protein]-N6-[(R)-dihydrolipoyl]-L-lysine + NAD+ <=> Protein N6-(lipoyl)lysine + this compound + H+ (R08550, EC 1.8.1.4)
  Choline + NAD+ <=> Betaine aldehyde + this compound + H+ (R08557, EC 1.1.1.1)
  2-Amino-3,7-dideoxy-D-threo-hept-6-ulosonic acid + H2O + NAD+ <=> 3-Dehydroquinate + Ammonia + this compound + H+ (R08569, EC 1.4.1.24)
  3-Sulfopyruvate + this compound + H+ <=> 3-Sulfolactate + NAD+ (R08590)
  3-(2'-Methylthio)ethylmalic acid + NAD+ <=> 2-Oxo-5-methylthiopentanoic acid + CO2 + this compound + H+ (R08621, EC 1.1.1.-)
  3-(3'-Methylthio)propylmalic acid + NAD+ <=> 2-Oxo-6-methylthiohexanoic acid + CO2 + this compound + H+ (R08625, EC 1.1.1.-)
  3-(4'-Methylthio)butylmalic acid + NAD+ <=> 2-Oxo-7-methylthioheptanoic acid + CO2 + this compound + H+ (R08629, EC 1.1.1.-)
  3-(5'-Methylthio)pentylmalic acid + NAD+ <=> 2-Oxo-8-methylthiooctanoic acid + CO2 + this compound + H+ (R08636, EC 1.1.1.-)
  3-(6'-Methylthio)hexylmalic acid + NAD+ <=> 2-Oxo-9-methylthiononanoic acid + CO2 + this compound + H+ (R08642, EC 1.1.1.-)
  3-(7'-Methylthio)heptylmalic acid + NAD+ <=> 2-Oxo-10-methylthiodecanoic acid + CO2 + this compound + H+ (R08646, EC 1.1.1.-)
  CDP-4-dehydro-3,6-dideoxy-D-glucose epimer + this compound + H+ <=> CDP-ascarylose + NAD+ (R08709, EC 1.1.1.-)
  (24S)-Cholest-5-ene-3beta,7alpha,24-triol + NAD+ <=> 7alpha,24-Dihydroxy-4-cholesten-3-one + this compound + H+ (R08721, EC 1.1.1.181)
  Cholest-5-ene-3beta,7alpha,25-triol + NAD+ <=> 7alpha,25-Dihydroxy-4-cholesten-3-one + this compound + H+ (R08723, EC 1.1.1.181)
  7alpha,27-Dihydroxycholesterol + NAD+ <=> 7alpha,26-Dihydroxy-4-cholesten-3-one + this compound + H+ (R08724, EC 1.1.1.181)
  3beta,7alpha-Dihydroxy-5-cholestenoate + NAD+ <=> 7alpha-Hydroxy-3-oxo-4-cholestenoate + this compound + H+ (R08728, EC 1.1.1.181)
  6-Hydroxynicotinate + this compound + Oxygen + H+ <=> 2,5-Dihydroxypyridine + NAD+ + CO2 + H2O (R08764, EC 1.14.13.114)
  p-Coumaroyl-CoA + CoA + NAD+ + H2O <=> 4-Hydroxybenzoyl-CoA + Acetyl-CoA + this compound + H+ (R08767)
  3,4-Dihydroxy-L-phenylalanine + this compound + H+ <=> 3,4-Dihydroxyphenylpropanoate + NAD+ + Ammonia (R08846, EC 4.3.1.22)
  2-Deoxy-scyllo-inosamine + NAD+ <=> 3-Amino-2,3-dideoxy-scyllo-inosose + this compound + H+ (R08892, EC 1.1.1.329)
  7(1)-Hydroxychlorophyllide a + NAD+ <=> Chlorophyllide b + this compound + H+ (R08914, EC 1.1.1.294)
  3beta-Hydroxy-9beta-pimara-7,15-diene-19,6beta-olide + NAD+ <=> Momilactone A + this compound + H+ (R08916, EC 1.1.1.295)
  1,6-Dihydrocarveol + NAD+ <=> Dihydrocarvone + this compound + H+ (R08918, EC 1.1.1.296)
  p-Menth-8-ene-1,2-diol + NAD+ <=> 1-Hydroxy-p-menth-8-en-2-one + this compound + H+ (R08919, EC 1.1.1.297)
  L-Fucose + NAD+ <=> L-Fucono-1,5-lactone + this compound + H+ (R08926, EC 1.1.1.122)
  11beta,17beta-Dihydroxy-4-androsten-3-one + NAD+ <=> 11beta-Hydroxyandrost-4-ene-3,17-dione + this compound + H+ (R08945, EC 1.1.1.62)
  3-Hydroxyethylbacteriochlorophyllide a + NAD+ <=> Bacteriochlorophyllide a + this compound + H+ (R09055, EC 1.1.1.396)
  7(1)-Hydroxychlorophyll a + NAD+ <=> Chlorophyll b + this compound + H+ (R09069, EC 1.1.1.294)
  Diacetyl + this compound + H+ <=> (S)-Acetoin + NAD+ (R09078, EC 1.1.1.304)
  Propanal + NAD+ + CoA <=> Propanoyl-CoA + this compound + H+ (R09097, EC 1.2.1.87)
  S-(Hydroxymethyl)mycothiol + NAD+ <=> S-Formylmycothiol + this compound + H+ (R09129, EC 1.1.1.306)
  1,2,3,4-Tetrachlorobenzene + Oxygen + this compound + H+ <=> cis-Chlorobenzene dihydrodiol + NAD+ (R09130, EC 1.14.12.-)
  cis-Chlorobenzene dihydrodiol + NAD+ <=> Tetrachlorocatechol + this compound + H+ (R09132, EC 1.3.1.-)
  2,3,5-Trichloromaleylacetate + 2 this compound + 2 H+ <=> 2,4-Dichloro-3-oxoadipate + 2 NAD+ + Hydrochloric acid (R09137, EC 1.3.1.32)
  Trichloroethene + this compound + H+ + Oxygen <=> TCE epoxide + NAD+ + H2O (R09141, EC 1.14.13.25, 1.14.13.-)
  1,1,1-Trichloroethane + this compound + H+ + Oxygen <=> Trichloroethanol + NAD+ + H2O (R09148, EC 1.14.13.25)
  Trichloroethene + Oxygen + H2O + this compound + H+ <=> Glyoxylate + 3 Hydrochloric acid + NAD+ (R09151, EC 1.14.12.11)
  Trichloroethene + Oxygen + 2 H2O + this compound + H+ <=> 2 Formate + 3 Hydrochloric acid + NAD+ (R09152, EC 1.14.12.11)
  Benzo[a]pyrene + Oxygen + this compound + H+ <=> Benzo[a]pyrene-cis-9,10-dihydrodiol + NAD+ (R09159, EC 1.14.12.12)
  Benzo[a]pyrene + Oxygen + this compound + H+ <=> Benzo[a]pyrene-cis-7,8-dihydrodiol + NAD+ (R09160, EC 1.14.12.-)
  cis-4,5-Dihydroxy-4,5-dihydropyrene + NAD+ <=> 4,5-Dihydroxypyrene + this compound + H+ (R09162, EC 1.3.1.29)
  Phenanthrene-4-carboxylate + Oxygen + this compound + H+ <=> cis-3,4-Phenanthrenedihydrodiol-4-carboxylate + NAD+ (R09165, EC 1.14.12.-)
  Benzo[a]pyrene-cis-9,10-dihydrodiol + NAD+ <=> 9,10-Dihydroxybenzo[a]pyrene + this compound + H+ (R09183, EC 1.3.1.29)
  2,4-Dichlorotoluene + this compound + Oxygen + H+ <=> 4,6-Dichloro-3-methyl-cis-1,2-dihydroxycyclohexa-3,5-diene + NAD+ (R09201, EC 1.14.12.-)
  Benzo[a]pyrene + Oxygen + this compound + H+ <=> Benzo[a]pyrene-cis-4,5-dihydrodiol + NAD+ (R09204, EC 1.14.12.-)
  Benzo[a]pyrene + this compound + H+ + Oxygen <=> Benzo[a]pyrene-cis-11,12-dihydrodiol + NAD+ (R09209, EC 1.14.12.-)
  4,6-Dichloro-3-methyl-cis-1,2-dihydroxycyclohexa-3,5-diene + NAD+ <=> 4,6-Dichloro-3-methylcatechol + this compound + H+ (R09213, EC 1.3.1.-)
  Pyrene-4,5-dione + this compound + H+ <=> 4,5-Dihydroxypyrene + NAD+ (R09219, EC 1.6.5.-)
  2-Chloro-5-methylmaleylacetate + this compound + H+ <=> 5-Methylmaleylacetate + NAD+ + Hydrochloric acid (R09223, EC 1.3.1.32)
  5-Methylmaleylacetate + this compound + H+ <=> 2-Methyl-3-oxoadipate + NAD+ (R09224, EC 1.3.1.32)
  Phthalate + Oxygen + this compound + H+ <=> Phthalate 3,4-cis-dihydrodiol + NAD+ (R09227, EC 1.14.12.-)
  Phthalate 3,4-cis-dihydrodiol + NAD+ <=> 3,4-Dihydroxyphthalate + this compound + H+ (R09228, EC 1.3.1.-)
  2-Amino-4-nitrotoluene + 3 this compound + 3 H+ <=> 2,4-Diaminotoluene + 3 NAD+ + 2 H2O (R09230, EC 1.7.1.-)
  2,4-Dinitrotoluene + 3 this compound + 3 H+ <=> 2-Amino-4-nitrotoluene + 3 NAD+ + 2 H2O (R09231, EC 1.7.1.-)
  2,4-Dinitrotoluene + 3 this compound + 3 H+ <=> 4-Amino-2-nitrotoluene + 3 NAD+ + 2 H2O (R09232, EC 1.7.1.-)
  2,4-Dinitrotoluene + this compound + Oxygen + H+ <=> 4-Methyl-5-nitrocatechol + NAD+ + Nitrite (R09233, EC 1.14.12.24)
  4-Amino-2-nitrotoluene + 3 this compound + 3 H+ <=> 2,4-Diaminotoluene + 3 NAD+ + 2 H2O (R09235, EC 1.7.1.-)
  2-Hydroxy-5-methylquinone + this compound + H+ <=> 2,4,5-Trihydroxytoluene + NAD+ (R09236, EC 1.1.1.-)
  3-Nitrophenol + 2 this compound + 2 H+ <=> 3-Hydroxyaminophenol + 2 NAD+ + H2O (R09288, EC 1.7.1.-)
  Dihydrokalafungin + this compound + H+ <=> Dihydrokalafungin dihydroquinone form + NAD+ (R09312)
  2,5-Diamino-6-(5-phospho-D-ribosylamino)pyrimidin-4(3H)-one + this compound + H+ <=> 2,5-Diamino-6-(5-phospho-D-ribitylamino)pyrimidin-4(3H)-one + NAD+ (R09375, EC 1.1.1.302)
  (S)-Limonene + this compound + H+ + Oxygen <=> (4S)-Limonene-1,2-epoxide + NAD+ + H2O (R09385, EC 1.14.13.107)
  (1R,2R,4S)-Limonene-1,2-diol + NAD+ <=> (1R,4S)-1-Hydroxy-2-oxolimonene + this compound + H+ (R09388, EC 1.1.1.297)
  D-Glucuronate + NAD+ + H2O <=> D-Glucarate + this compound + H+ (R09447)
  6-Hydroxy-3-succinoylpyridine + 2 this compound + 2 H+ + Oxygen <=> 2,5-Dihydroxypyridine + Succinate semialdehyde + 2 NAD+ + H2O (R09472, EC 1.14.13.163)
  Xylitol + NAD+ <=> D-Xylose + this compound + H+ (R09477, EC 1.1.1.307, 1.1.1.430)
  2-Hydroxyethylphosphonate + NAD+ <=> Phosphonoacetaldehyde + this compound + H+ (R09478, EC 1.1.1.309)
  Long-chain aldehyde + Acyl-carrier protein + NAD+ <=> Long-chain acyl-[acyl-carrier protein] + this compound + H+ (R09484, EC 1.2.1.80)
  Dimethyl sulfoxide + H2O + NAD+ <=> Dimethyl sulfone + this compound + H+ (R09498, EC 1.8.1.17)
  2 Hydrogen + NAD+ + 2 Oxidized ferredoxin <=> 5 H+ + this compound + 2 Reduced ferredoxin (R09508, EC 1.12.1.4)
  Methanesulfonic acid + this compound + H+ + Oxygen <=> Formaldehyde + NAD+ + Sulfite + H2O (R09513, EC 1.14.13.111)
  Urate + this compound + H+ + Oxygen <=> 5-Hydroxyisourate + NAD+ + H2O (R09514, EC 1.14.13.113)
  Acetoin + CoA + NAD+ <=> Acetaldehyde + Acetyl-CoA + this compound + H+ (R09524, EC 2.3.1.190)
  D-Arabinitol 1-phosphate + NAD+ <=> D-Xylulose 5-phosphate + this compound + H+ (R09544, EC 1.1.1.301)
  (R)-2,3-Dihydroxypropane-1-sulfonate + 2 NAD+ + H2O <=> (2R)-3-Sulfolactate + 2 this compound + 2 H+ (R09545, EC 1.1.1.308)
  2 Glutathione amide + NAD+ <=> Glutathione amide disulfide + this compound + H+ (R09561, EC 1.8.1.16)
  3,4-Bis(7-chloroindol-3-yl)pyrrole-2,5-dicarboxylate + 4 Oxygen + 4 this compound + 4 H+ <=> Dichloroarcyriaflavin A + 2 CO2 + 6 H2O + 4 NAD+ (R09567, EC 1.13.12.17)
  Pyrrole-2-carboxylate + this compound + H+ + Oxygen <=> 5-Hydroxypyrrole-2-carboxylate + NAD+ + H2O (R09586, EC 1.14.13.130)
  Reduced flavin + NAD+ <=> Flavin + this compound + H+ (R09662, EC 1.5.1.36)
  FADH2 + NAD+ <=> FAD + this compound + H+ (R09748, EC 1.5.1.36, 1.5.1.37)
  Reduced riboflavin + NAD+ <=> Riboflavin + this compound + H+ (R09750, EC 1.5.1.36, 1.5.1.41)
  4'-Apo-beta,psi-caroten-4'-al + NAD+ + H2O <=> Neurosporaxanthin + this compound + H+ (R09783, EC 1.2.1.82)
  Dimethyl sulfide + Oxygen + this compound + H+ <=> Methanethiol + Formaldehyde + NAD+ + H2O (R09786, EC 1.14.13.131)
  L-Aspartate 4-semialdehyde + NAD+ + H2O <=> L-Aspartate + this compound + H+ (R09805, EC 1.2.1.-)
  L-Tyrosine + H2O + NAD+ <=> 3-(4-Hydroxyphenyl)pyruvate + Ammonia + this compound + H+ (R09830, EC 1.4.1.20)
  Cholesterol + NAD+ <=> Cholest-4-en-3-one + this compound + H+ (R09920, EC 1.1.1.145, 5.3.3.1)
  1D-chiro-Inositol + NAD+ <=> 1-Keto-D-chiro-inositol + this compound + H+ (R09951, EC 1.1.1.369)
  scyllo-Inositol + NAD+ <=> 2,4,6/3,5-Pentahydroxycyclohexanone + this compound + H+ (R09953, EC 1.1.1.370)
  Epiandrosterone + NAD+ <=> 5alpha-Androstane-3,17-dione + this compound + H+ (R09956, EC 1.1.1.51)
  Dehydroepiandrosterone + NAD+ <=> 5-Androstene-3,17-dione + this compound + H+ (R09957, EC 1.1.1.51)
  (Z)-3-Ureidoacrylate peracid + this compound + H+ <=> Ureidoacrylate + NAD+ + H2O (R09981)
  (-)-endo-Fenchol + NAD+ <=> (1S,4R)-(+)-Fenchone + this compound + H+ (R09984, EC 1.1.1.322)
  (+)-Thujan-3-ol + NAD+ <=> (+)-Thujan-3-one + this compound + H+ (R09986, EC 1.1.1.323)
  10-Hydroxy-alpha-humulene + NAD+ <=> Zerumbone + this compound + H+ (R09988, EC 1.1.1.326)
  (2R,3R)-3-Methylornithinyl-N6-lysine + NAD+ + H2O <=> (2R,3R)-3-Methylglutamyl-5-semialdehyde-N6-lysine + Ammonia + this compound + H+ (R10012, EC 1.4.1.-)
  Narcotine hemiacetal + NAD+ <=> alpha-Narcotine + this compound + H+ (R10020, EC 1.1.1.415)
  (+)-exo-5-Hydroxycamphor + NAD+ <=> (+)-Bornane-2,5-dione + this compound + H+ (R10021, EC 1.1.1.327)
  Benzene + Oxygen + this compound + H+ <=> Phenol + NAD+ + H2O (R10042, EC 1.14.13.244)
  Phenol + Oxygen + this compound + H+ <=> Catechol + NAD+ + H2O (R10043, EC 1.14.13.244)
  Reduced putidaredoxin + NAD+ <=> Oxidized putidaredoxin + this compound + H+ (R10048, EC 1.18.1.5)
  (2R,3S)-3-Isopropylmalate + NAD+ <=> 4-Methyl-2-oxopentanoate + CO2 + this compound + H+ (R10052, EC 1.1.1.85)
  L-Lysine + NAD+ <=> (S)-2,3,4,5-Tetrahydropyridine-2-carboxylate + this compound + H+ + Ammonia (R10054, EC 1.4.1.18)
  2 L-Arginine + 3 this compound + 3 H+ + 4 Oxygen <=> 2 L-Citrulline + 2 Nitric oxide + 3 NAD+ + 4 H2O (R10106)
  L-Arginine + Oxygen + this compound + H+ <=> N(omega)-Hydroxyarginine + NAD+ + H2O (R10107)
  2 N(omega)-Hydroxyarginine + this compound + H+ + 2 Oxygen <=> 2 L-Citrulline + 2 Nitric oxide + NAD+ + 2 H2O (R10108)
  trans,octacis-Decaprenylphospho-beta-D-arabinofuranose + NAD+ <=> trans,octacis-Decaprenylphospho-beta-D-erythro-pentofuranosid-2-ulose + this compound + H+ (R10113, EC 1.1.1.333)

This compound is NADH.
KEGG compound C00004
